Candidate Homo sapiens genes, from OCR of the figure and alias matching: JAK1, TYK2, STAT2, IRF9
Candidate Mus musculus genes, from OCR of the figure and alias matching: Ifna, Jak1, Tyk2, Sh2, Stat2, Irf9

Caption: Interferon signaling pathway.
Paper: Role of viral and host factors in interferon based therapy of hepatitis C virus infection. Muhammad Imran, et al. Virol J. 2013;10:299-299. PMC3849893, F1
Pathway figure: Interferon signaling pathway
